Organism: Homo sapiens

Regulation collected from pathway and interaction resources:
- FGFR1 (Fibroblast growth factor receptor 1) acts on [this gene product] [CellCall, HINT, HPRD, PhosphoPoint, Wang; PMID 10748122, 14613973, 11486033]
- FGFR3 (Fibroblast growth factor receptor 3) acts on [this gene product] [CellCall, DIP, HPRD, PhosphoPoint, Wang; PMID 9045692, 8663044]
- FGFR4 (Fibroblast growth factor receptor 4) acts on [this gene product] [CellCall, HPMR, HPRD, PhosphoPoint, Wang; PMID 11486033, 8663044]
- FGFR2 (Fibroblast growth factor receptor 2) acts on [this gene product] [CellCall, HPRD, PhosphoPoint, Wang; PMID 8663044]
- POU5F1+SOX2 complex activates [this gene product] [SPIKE; PMID 7590241]
- Signalling regulators without a cited paper, each activates [this gene product]: CTNNB1, LEF1, POU5F1 [Wang]
- Signalling regulators without a cited paper, each inhibits [this gene product]: MAPK1, MAPK3, SRC [Wang]
- SOX2 (Transcription factor SOX-2) inhibits (majority of sources) or activates [this gene product] [ExTRI, GEREDB, NTNU.Curated, Pavlidis2021, TFactS, TRRUST, DoRothEA confidence D; PMID 10801796, 11584012, 12488456, 12514105, 14659890, 15349837, 16077994, 16523502, 17324942, 19531481, 23939864, 7590241, 9343393, 9669521]
- POU5F1 (POU domain, class 5, transcription factor 1) induces transcription of [this gene product] [ExTRI, GEREDB, NTNU.Curated, Pavlidis2021, TFactS, TRRUST, DoRothEA confidence D; PMID 10801796, 12488456, 12514105, 12841847, 16077994, 1723621, 17564582, 18676852, 23747191, 7590241, 8143853, 9046041, 9343393]
- BACH2 (Transcription regulator protein BACH2) induces transcription of [this gene product] [ExTRI, GEREDB, NTNU.Curated; PMID 10669750]
- LEF1 (Lymphoid enhancer-binding factor 1) induces transcription of [this gene product] [Pavlidis2021; PMID 12502739]
- NANOG (Homeobox protein NANOG) induces transcription of [this gene product] [ExTRI, NTNU.Curated, TRRUST, DoRothEA confidence D; PMID 22378194]
- POU2F1 (POU domain, class 2, transcription factor 1) induces transcription of [this gene product] [ExTRI, NTNU.Curated, RegNetwork, TRED, DoRothEA confidence D; PMID 8143853]

Intercellular roles and location: ecm, extracellular, intracellular, ligand, secreted
SignaLink pathways: Receptor tyrosine kinase

Target: FGF4
Identifier: P08620
Protein name: Fibroblast growth factor 4